Caption: Mechanisms of DNA repair
Paper: Associations between Single Nucleotide Polymorphisms (SNPs) in Double Strand DNA Repair Pathway Genes and Familial Breast Cancer. Mary E. Sehl, et al. Clin Cancer Res. ;15(6):2192-2203. PMC2778342, F1
Pathway figure: Mechanisms of DNA repair
